SynGO synapse annotation of Chrm1
Organism: Rattus norvegicus
Type: Gene Ontology causal activity model
Rationale: Fig.4: "Electron micrographs demonstrating the subcellular localization of ml receptor protein" - "J, Electron micrograph demonstrating presynaptic localization of m 1 receptor protein in an axon terminal (m) forming an asymmetrical synapse with an m 1 -immunoreactive spine (s)." - Based on the known transmembrane topology of the protein, the "integral component of ... membrane" term was chosen.. Experimental description: "Twelve young adult male Sprague-Dawley (Harlan) rats were deeply anesthetized ..."
Gene products: Chrm1

Annotated activities:
1. activity of Chrm1 [electron microscopy, immunodetection assay: PMID 8182478]
   occurs in: presynaptic membrane (part of striatum) [PMID 8182478]